Tetrahydrofolate interconversion in Xanthomonas euvesicatoria pv. vesicatoria (strain 85-10) (Xanthomonas campestris pv. vesicatoria)

Class: One-carbon metabolism

Member: Bifunctional protein FolD, gene folD (XCV2487), UniProt Q3BSP5, EC 1.5.1.5, 3.5.4.9
  (6R)-5,10-methylene-5,6,7,8-tetrahydrofolate + NADP(+) = (6R)-5,10-methenyltetrahydrofolate + NADPH [RHEA:22812]
  (6R)-5,10-methenyltetrahydrofolate + H2O = (6R)-10-formyltetrahydrofolate + H(+) [RHEA:23700]
  Function: Catalyzes the oxidation of 5,10-methylenetetrahydrofolate to 5,10-methenyltetrahydrofolate and then the hydrolysis of 5,10-methenyltetrahydrofolate to 10-formyltetrahydrofolate.
  Evidence for the pathway: by sequence model
Member: Serine hydroxymethyltransferase, gene glyA (XCV0794), UniProt Q3BXI8, EC 2.1.2.1
  (6R)-5,10-methylene-5,6,7,8-tetrahydrofolate + glycine + H2O = (6S)-5,6,7,8-tetrahydrofolate + L-serine [RHEA:15481]
  Cofactors: pyridoxal 5'-phosphate
  Location: Cytoplasm
  Function: Catalyzes the reversible interconversion of serine and glycine with tetrahydrofolate (THF) serving as the one-carbon carrier. This reaction serves as the major source of one-carbon groups required for the biosynthesis of purines, thymidylate, methionine, and other important biomolecules. Also exhibits THF-independent aldolase activity toward beta-hydroxyamino acids, producing glycine and aldehydes, via a retro-aldol mechanism.
  Evidence for the pathway: by sequence model
